Text mining of the figure suggests these Homo sapiens genes: CD44, IHH, DHH, HAS3, EGF, GLI1, GLI2

Caption: A schematic presentation of the mechanisms triggered by HAS3-induced EVs in target cells. HAS3-EVs from melanoma cells are possibly interacting with receptors such as CD44 present on the surface of recipient cells. As shown in the figure, direct fusion with the plasma membrane and endocytosis are also possible mechanisms of interaction. IHH present in the EVs activates the HH signaling cascade in the recipient cells, leading to the activation of c-Myc and claspin expression. This signaling cascade leads to an increase in proliferation and EMT in the recipient cells
Paper: HAS3-induced extracellular vesicles from melanoma cells stimulate IHH mediated c-Myc upregulation via the hedgehog signaling pathway in target cells. Uma Thanigai Arasu, et al. Cell Mol Life Sci. 2020;77(20):4093-4115. PMC7532973, Fig. 8
Pathway figure: Schematic presentation of the mechanisms triggered by HAS3-induced EVs in target cells
